Biotransformation rule bt0034: Nitroso -> Hydroxylamine (EAWAG-BBD)

Aerobic Likelihood: Likely
EAWAG-BBD Reaction(s):
- Nitrosobenzene (O=Nc1ccccc1) + NADPH + H+ => Hydroxylaminobenzene (ONc1ccccc1) + NADP+; catalysed by nitrobenzene nitroreductase (EC 1.7.1.-); reference: Somerville CC, Nishino SF, Spain JC. J Bacteriol (1995) 177(13): 3837-42.
Enzymes whose known reactions match this rule in silico (enviLink): methanol dehydrogenase (nicotinoprotein) (EC 1.1.99.37); nitrobenzene nitroreductase (EC 1.7.1.-); nitrobenzene nitroreductase (EC 1.7.1.16).